MNXR151782: L-lactate dehydrogenase (cytochrome)

Reaction: 2 Ferricytochrome c (MNXM1108007) + (S)-lactate (MNXM1371363) = pyruvate (MNXM23) + 2 Ferricytochrome c (MNXM731954)
Not balanced or not checked.
EC numbers: 1.1.2.3 (L-lactate dehydrogenase (cytochrome))

The same reaction in each source database:
- SABIO-RK 188: L-Lactate + 2 Ferricytochrome c = Pyruvate + 2 Ferrocytochrome c
